Internalization pathway of PLGA-PEI PCS NPs in MSCs
Improvement of stem cell-derived exosome release efficiency by surface-modified nanoparticles. Dong Jun Park, et al. J Nanobiotechnology. 2020;18:178. PMC7720507, F6

Schematic diagram of the internalization pathway of PLGA-PEI PCS NPs in MSCs. An accelerated path of exocytosis in response to the increased effect of internalization rate due to biochemical impact and physical impact was evident

Text mining of the figure suggests these Mus musculus genes: Impact, It, Nps, Eea1, Rab7, Cd9, Cd63, Cd81
